Abelacimab Drug Metabolism (SMP0130366)

Organism: Homo sapiens
Category: Metabolic

Compounds and other labels in the diagram:
Amino acids; Protein